CYTH1 (cytohesin 1)
Homo sapiens, PhosphoSitePlus regulatory sites

Protein type: GEF; GEF, ARF; Motility/polarity/chemotaxis
UniProt: Q15438

Modified sites with a known effect (2):
- S394 phosphorylation: ARKKKVSsTKRH___ | function: activity, induced | note: increase in exchange activity, GRP1 autoinhibition reversed | PMID 18042453
- T395 phosphorylation: RKKKVSStKRH____ | function: activity, induced | note: increase in exchange activity, GRP1 autoinhibition reversed | PMID 18042453
